Purine Catabolism in Homo sapiens
Subsystem of Chang2010_Reduced_Kidney_FBA (BioModels MODEL1011080004), a genome-scale metabolic model of Homo sapiens. It holds 6 reactions and 3 genes.

1. purine-nucleosidephosphorylase(Deoxyadenosine), EC 2.4.2.1
   Deoxyadenosine + Phosphate <=> 2-Deoxy-D-ribose 1-phosphate + Adenine  (cytoplasm)
   Genes: PNP

2. purine-nucleosidephosphorylase(Deoxyguanosine), EC 2.4.2.1, 2.4.2.4
   Deoxyguanosine + Phosphate <=> 2-Deoxy-D-ribose 1-phosphate + Guanine  (cytoplasm)
   Genes: PNP

3. purine-nucleosidephosphorylase(Deoxyinosine), EC 2.4.2.1, 2.4.2.4
   Deoxyinosine + Phosphate <=> 2-Deoxy-D-ribose 1-phosphate + Hypoxanthine  (cytoplasm)
   Genes: PNP

4. purine-nucleosidephosphorylase(Inosine), EC 2.4.2.1, 2.4.2.15
   Inosine + Phosphate <=> Hypoxanthine + alpha-D-Ribose 1-phosphate  (cytoplasm)
   Genes: PNP

5. guaninedeaminase, EC 3.5.4.3
   Guanine + H2O + H+ => Ammonium + Xanthine  (cytoplasm)
   Genes: GDA

6. xanthineoxidase,peroxisomal, EC 1.17.3.2
   H2O + O2 + Xanthine => Hydrogen peroxide + Urate  (peroxisome)
   Genes: XDH

Genes: PNP, GDA, XDH